MNXR109997: type 1 galactoside alpha-(1,2)-fucosyltransferase

Reaction: GDP (MNXM1103287) + VI2Fuc-nLc6 (MNXM735741) = nLc6Cer (MNXM4137) + GDP-L-fucose (MNXM731357)
Not balanced or not checked.
Compounds:
- GDP (MNXM1103287; keggG:G10620)
- VI2Fuc-nLc6 (MNXM735741; keggG:G00071)
- nLc6Cer (MNXM4137; hmdb:HMDB0062507), C60H105N3O33, charge 0, SMILES CCCCCCCCCCCCCC=C[C@@H](O)[C@H](CO[C@@H]1O[C@H](CO)[C@@H](O[C@@H]2O[C@H](CO)[C@H](O)[C@H](O[C@@H]3O[C@H](CO)[C@@H](O[C@@H]4O[C@H](CO)[C@H](O)[C@H](O[C@@H]5O[C@H](CO)[C@@H](O[C@@H]6O[C@H](CO)[C@H](O)[C@H](O)[C@H]6O)[C@H](O)[C@H]5N=C(C)O)[C@H]4O)[C@H](O)[C@H]3N=C(C)O)[C@H]2O)[C@H](O)[C@H]1O)N=C(C)O
- GDP-L-fucose (MNXM731357; keggG:G10615)
EC numbers: 2.4.1.69 (type 1 galactoside alpha-(1,2)-fucosyltransferase)

The same reaction in each source database:
- KEGG R06035: GDP-L-fucose + nLc6Cer <=> GDP + VI2Fuc-nLc6
